Organism: Homo sapiens
Location: Endoplasmic reticulum membrane; Single-pass membrane protein
General function: Involved in selenium binding
Specific function: Involved in the degradation process of misfolded endoplasmic reticulum (ER) luminal proteins. Participates in the transfer of misfolded proteins from the ER to the cytosol, where they are destroyed by the proteasome in a ubiquitin-dependent manner. Probably acts by serving as a linker between DERL1, which mediates the retrotranslocation of misfolded proteins into the cytosol, and the ATPase complex VCP, which mediates the translocation and ubiquitination
Domains: Selenoprotein_S (PF06936)

Associated metabolites
Selenium; Selenocysteine

Gene Ontology
Component: cell part; integral to endoplasmic reticulum membrane; intrinsic to endoplasmic reticulum membrane; intrinsic to organelle membrane; intrinsic to membrane; membrane part
Function: selenium binding; binding
Process: establishment of localization; transport; protein transport; intracellular protein transport

References
PMID 15489334, PMID 10931946, PMID 18669648, PMID 12775843, PMID 16186510, PMID 16186509, PMID 15215856

Protein: Selenoprotein S (gene SELS, UniProt Q9BQE4, HMDBP10720, locus 15q26.3); also called SelS, VCP-interacting membrane protein